Type: synthetic organic, approved drug

Targets:
Monoamine oxidase A [MAOA] (inhibitor, inhibition; pKi 5.4; human; PMID 3335842)
Monoamine oxidase B [MAOB] (inhibitor, inhibition; pKi 4.3; human; PMID 3335842)

Ligand: bifemelane